Caption: The constructed metabolic pathway for relative metabolite contents for tomato leaves (a) and roots (b) under Mg oversupply. The pathway was modified from the KEGG database (http://www.genome.jp/kegg/). The colored squares (blue-to-red) represent fold changes normalized by each metabolite level in the control group.
Paper: Comparative Metabolomics Unravel the Effect of Magnesium Oversupply on Tomato Fruit Quality and Associated Plant Metabolism. Min Cheol Kwon, et al. Metabolites. 2019 Oct;9(10):231. PMC6835971, F3
Pathway figure: The constructed metabolic pathway for relative metabolite contents for tomato leaves (a) and roots (b) under Mg oversupply
